Compound: alpha-Methyl-m-tyrosine
KEGG compound C11820

Properties:
- Formula: C10H13NO3
- Exact mass: 195.0895
- Mol weight: 195.2151

Cross-references:
- CAS: 305-96-4
- PubChem: 13984
- ChEBI: 10303
- NIKKAJI: J5.497F
